SPHK1 (Homo sapiens): relations recorded in Comparative Toxicogenomics Database
Pathway Commons computed the links between genes from records about chemicals. Many just mean that two genes share a chemical or a treatment in the cited papers.

SPHK1 catalyses a step that precedes the step catalysed by SPNS2 [PMID 10751414, 10802064, 10947957, 16118219, 21864225, 22251058 and 12 more].
SPHK1 changes the state of ALG2 [PMID 18997320]; ALOX5 [PMID 7577949]; ALPP [PMID 16815919]; ANXA5 [PMID 11578147, 16076491]; AOC1 [PMID 12072962]; BID [PMID 19284563]; CALM1 [PMID 15381065, 15628869]; CAPN1 [PMID 31398423]; CASR; CDK5R1 [PMID 18242949]; CP [PMID 17242517]; F8 [PMID 11513607]; GABBR1 [PMID 15627515]; GABBR2 [PMID 15627515]; GAST [PMID 9277405]; IL1B [PMID 21320518, 22251058, 26045781, 32401414]; IL2 [PMID 21320518]; ITGB1BP2 [PMID 23184943]; ITIH1 [PMID 16768462]; ITIH2 [PMID 16768462]; MARCO [PMID 18836211]; MGP [PMID 18369157]; MMP2 [PMID 22314268]; MMP9 [PMID 22314268]; NFKB1 [PMID 9973483, 26045781].
SPHK1 changes the state of OCLN [PMID 11054866]; PCDH19 [PMID 18469813]; PLAT [PMID 11107162, 26045781]; PRL [PMID 6197504]; PRLR [PMID 6197504]; PTK2 [PMID 10640419, 11054866, 29803841]; RELA [PMID 9973483, 26045781]; RYR1 [PMID 15381065, 15628869]; S100A13 [PMID 16766622]; S100A2 [PMID 17239974]; S100A8 [PMID 17050004]; S100A9 [PMID 17050004]; S1PR1 [PMID 8413613, 10463951, 11230698, 11709084, 11726541, 20600848 and 3 more]; S1PR2 [PMID 22251058, 26045781, 26518876]; S1PR5 [PMID 22251058, 26045781, 30102254]; SERPINE1 [PMID 11107162, 26045781]; SOD1; SUGT1 [PMID 23184943]; TJP1 [PMID 11054866]; TNFAIP6 [PMID 16768462]; TNNC1 [PMID 18212018]; TP53 [PMID 25195822, 26045781]; UMOD [PMID 35263610]; WNT5A [PMID 24658506].
SPHK1 controls production of Ca ++; ceramide [PMID 26045781]; sphingosine 1-phosphate [PMID 8413613, 10463951, 22251058, 26045781].
SPHK1 has its expression controlled by MIR6862-1 [PMID 33414358]; NOG [PMID 27188386]; TGFB1 [PMID 30165855].
SPHK1 is affected by (+)-dihydromyricetin [PMID 22251058]; 17beta-estradiol [PMID 22574217, 29654831, 30165855, 31614463, 32145629]; 2-palmitoylglycerol [PMID 37199045]; 4-hydroxy-17beta-estradiol [PMID 29654831]; 5-aza-2'-deoxycytidine [PMID 19194470]; Arsenic [PMID 25304211, 32525701]; Delta(9)-tetrahydrocannabinol [PMID 29691375]; Licochalcone B [PMID 33647349]; N(alpha)-methyl-L-tryptophan [PMID 31054353]; N,N-dimethylsphingosine [PMID 17065523, 19284563, 21195056]; N-Nitrosopyrrolidine [PMID 32234424]; N-methyl-4-phenylpyridinium [PMID 24399507, 33414358]; NAD [PMID 20518072]; Resveratrol [PMID 16624241, 20401667, 21500096, 22251058, 26045781]; T-2 toxin [PMID 34581912]; aflatoxin B1 [PMID 22100608, 27153756]; albendazole [PMID 16861626]; all-trans-retinoic acid [PMID 20488242, 23830798]; aristolochic acid A [PMID 33212167]; arsenite(3-) [PMID 33129825]; benzo[a]pyrene [PMID 21569818, 22228805, 26314263, 32234424, 35870112]; benzo[a]pyrene diol epoxide I [PMID 20382639]; bisphenol A [PMID 25181051, 29275510, 30816183, 34947998]; bortezomib [PMID 21195056]; butan-1-ol [PMID 19284563, 29432896].
SPHK1 is affected by cadmium atom [PMID 21120746, 24376830]; ceramide [PMID 16281067]; cisplatin [PMID 22023808, 27392435]; cobalt dichloride [PMID 19320972, 26314263]; copper(II) sulfate [PMID 19549813]; crocidolite asbestos [PMID 18687144, 25757056]; cyclosporin A [PMID 25562108, 27989131]; diazinon [PMID 22964155]; dorsomorphin [PMID 27188386]; doxorubicin [PMID 29803840, 36227756]; ethanol [PMID 29432896]; isobutanol [PMID 29432896]; ivermectin [PMID 16861626]; kaempferol [PMID 36243145]; lipopolysaccharide [PMID 36243145]; menadione [PMID 20044591]; methotrexate [PMID 17400583]; methylmercury(1+) [PMID 26314263]; nickel sulfate [PMID 18832182]; ochratoxin A [PMID 26314263]; ouabain [PMID 28795476]; p-chloromercuribenzoic acid [PMID 26272509]; panobinostat [PMID 26272509, 27188386]; paracetamol [PMID 22230336, 29067470, 33387578]; perfluorooctanoic acid [PMID 36326898].
SPHK1 is affected by phenobarbital [PMID 19159669]; phenylmercury acetate [PMID 26272509, 27188386]; poly(ethylene glycol) [PMID 24888373]; prothioconazole [PMID 35048155]; silicon dioxide [PMID 22300531, 25351596]; sodium arsenite [PMID 22714537, 34032870]; sphingosine 1-phosphate [PMID 24399507]; tamoxifen [PMID 15604281]; tert-butyl hydroperoxide [PMID 15336504]; tributylstannane [PMID 26314263]; trichostatin A [PMID 24935251, 26272509, 27188386]; triclosan [PMID 30510588]; valproic acid [PMID 23179753, 24383497, 26272509, 27188386, 29154799]; vorinostat [PMID 26272509, 27188386].